LIMS1: pathway-derived functional interactions
Reactome functional interaction network. Organism: Homo sapiens.

LIMS1 acts on [activation, same complex, shared input] PARVA.
LIMS1 is acted on by [expression control] FOS, GATA2, JUN.
LIMS1 is functionally linked, without direction, to [activation, inhibition] AKT1.
LIMS1 is functionally linked, without direction, to [same complex, same reaction, shared input] ILK.
LIMS1 is functionally linked, without direction, to [same complex, shared input] ACTN1, NCK2, PARVB, PXN, RSU1, TNS1, ZYX.
LIMS1 is functionally linked, without direction, to [shared input] ACTB, ACTBL2, ACTG1, ACTN2, ACTN4, COL10A1, COL11A1, COL11A2, COL12A1, COL13A1, COL14A1, COL15A1, COL16A1, COL17A1, COL1A1, COL1A2, COL20A1, COL27A1, COL2A1, COL3A1, COL4A1, COL4A2, COL4A3, COL4A4, COL4A5, COL4A6, COL5A1, COL5A2, COL5A3, COL6A1, COL6A2, COL6A3, COL8A1, COL8A2, COL9A1, COL9A2, COL9A3, DMBT1, FLNA, FLNB, FN1, ITGA1, ITGA10, ITGA11, ITGA2, ITGA2B, ITGA3, ITGA4, ITGA5, ITGA6, ITGA7, ITGA8, ITGA9, ITGAD, ITGAE, ITGAL, ITGAM, ITGAV, ITGAX, ITGB1, ITGB2, ITGB4, ITGB5, ITGB6, ITGB7, ITGB8, ITGBL1, LAMA1, LAMA2, LAMA3, LAMA4, LAMA5, LAMB1, LAMB2, LAMB3, LAMB4, LAMC1, LAMC2, LAMC3, LIMS2, NTN4, PTK2, PTK2B, VCL.